Pathway figure: Nutrient flux through the HBP modulates protein O-GlcNAcylation
Paper: O-GlcNAcylation in immunity and inflammation: An intricate system (Review). Yu Li, et al. Int J Mol Med. 2019 Aug;44(2):363-374. PMC6605495, Figure 1
Possible Homo sapiens genes, matched automatically to the figure's text: BZX, OGT, OGA

Caption: Nutrient flux through the HBP modulates protein O-GlcNAcylation. The majority of glucose is taken for glycolysis and glycogen synthesis, but a small percentage (~2-5%) is funneled directly into the HBP for UDP-GlcNAc synthesis. OGT catalyzes the addition of GlcNAc from UDP-GlcNAc to serine and threonine residues, while OGA catalyzes their removal. Together these two enzymes tune the dynamic addition and removal of O-GlcNAc for thousands of diverse proteins. O-GlcNAcylation sites are usually directly at, or close to, the same serine or threonine residues used by kinases. HBP, hexosamine biosynthetic pathway; OGT, O-linked N-acetylglucosamine transferase; OGA, O-GlcNAcase; GlcNAc, N-acetylglucosamine; UDP, uridine diphosphate; GFAT, glutamine-fructose-6-phosphate aminotransferase; OSMI-1, (αR)-α-[[(1,2-Dihydro-2-oxo-6-quinolinyl)sulfonyl]amino]-N-(2-furanylmethyl)-2-methoxy- N-(2-thienylmethyl)-benzeneacetamide.
